MNXR174037: dihydrolipoyl transacylase

Reaction: an [apo BCAA dehydrogenase E2 protein] N6-S-[2-methylpropanoyl]dihydrolipoyl-L-lysine (MNXM10776) + H(+) (MNXM1) + CoA (MNXM727276) = 2-methylpropanoyl-CoA (MNXM1104531) + BCAA-dehydrogenase-DH-lipoyl (MNXM727565)
Mass and charge balanced.
Compounds:
- an [apo BCAA dehydrogenase E2 protein] N6-S-[2-methylpropanoyl]dihydrolipoyl-L-lysine (MNXM10776; metacycM:BCAA-dehydrogenase-2MP-DH-lipoyl), C19H34N2O3S2*2, charge 0, SMILES [*]CC(=O)[C@H](CCCCNC(=O)CCCCC(S)CCSC(=O)C(C)C)N[*]
- H(+) (MNXM1; mnx:PROTON), H, charge 1, SMILES [H+]
- CoA (MNXM727276; chebi:57287), C21H32N7O16P3S, charge -4, SMILES CC(C)(COP(=O)([O-])OP(=O)([O-])OC[C@H]1O[C@@H](N2C=NC3=C2N=CN=C3N)[C@H](O)[C@@H]1OP(=O)([O-])[O-])[C@@H](O)C(=O)NCCC(=O)NCCS
- 2-methylpropanoyl-CoA (MNXM1104531; chebi:57338), C25H38N7O17P3S, charge -4, SMILES CC(C)C(=O)SCCNC(=O)CCNC(=O)[C@H](O)C(C)(C)COP(=O)([O-])OP(=O)([O-])OC[C@H]1O[C@@H](N2C=NC3=C2N=CN=C3N)[C@H](O)[C@@H]1OP(=O)([O-])[O-]
- BCAA-dehydrogenase-DH-lipoyl (MNXM727565; seedM:cpd22418), C15H29N2O2S2*2, charge 1, SMILES [*]CC(=O)[C@H](CCCCNC(=O)CCCCC(S)CCS)[NH2+][*]
EC numbers: 2.3.1.168 (dihydrolipoyllysine-residue (2-methylpropanoyl)transferase)

The same reaction in each source database:
- ModelSEED rxn17464 (dihydrolipoyl transacylase; 2-methylpropanoyl-CoA:enzyme-6-N-(dihydrolipoyl)lysine S-(2-methylpropanoyl)transferase; 2-methylpropanoyl-CoA:enzyme-N6-(dihydrolipoyl)lysine S-(2-methylpropanoyl)transferase; 2.3.1.168-RXN.c; dihydrolipoyllysine-residue (2-methylpropanoyl)transferase; enzyme-dihydrolipoyllysine:2-methylpropanoyl-CoA S-(2-methylpropanoyl)transferase): CoA + BCAA-dehydrogenase-2MP-DH-lipoyl = Isobutyryl-CoA + BCAA-dehydrogenase-DH-lipoyl
- ModelSEED rxn17465 (dihydrolipoyl transacylase; 2-methylpropanoyl-CoA:enzyme-6-N-(dihydrolipoyl)lysine S-(2-methylpropanoyl)transferase; 2-methylpropanoyl-CoA:enzyme-N6-(dihydrolipoyl)lysine S-(2-methylpropanoyl)transferase; 2.3.1.168-RXN.m; dihydrolipoyllysine-residue (2-methylpropanoyl)transferase; enzyme-dihydrolipoyllysine:2-methylpropanoyl-CoA S-(2-methylpropanoyl)transferase): CoA + BCAA-dehydrogenase-2MP-DH-lipoyl = Isobutyryl-CoA + BCAA-dehydrogenase-DH-lipoyl
